Organism: Homo sapiens

Steps in order:

Step 1: HMOX1 dimer, HMOX2 cleave heme
Reaction: ferroheme + 3 NADPH + 3 O2 => BV + Fe2+ + 3 H2O + CO + 3 NADP+
Compartment: cytosol
Catalyst: HMOX1 dimer, HMOX2 [endoplasmic reticulum membrane], heme oxygenase (decyclizing) activity (EC 1.14.14.18)
Heme oxygenases (HMOXs) cleaves the heme ring at the alpha-methene bridge to form bilverdin. This reaction forms the only endogenous source of carbon monoxide. HMOX1 is inducible and is thought to have an antioxidant role as it is activated in virtually all cell types and by many types of "oxidative stress" (Poss & Tonegawa 1997). HMOX1 forms dimers/oligomers in the endoplasmatic reticulum. This oligomerization is crucial for the stabilization and function of HMOX1 in the ER (Hwang et al. 2009). HMOX2 is non-inducible.
Where:
  ferroheme = ferroheme b(2-)
  BV = biliverdin(2-)
  CO = carbon monoxide
  HMOX1 dimer, HMOX2 = any of HMOX1 dimer, HMOX2
  HMOX1 dimer = complex of 2 HMOX1
PMID: 9380736, 19556236
Follows, from another pathway: heme b(in) = heme b(out); HMOX1 gene produces HMOX1 dimer
Next: step 2
Leads on, in another pathway, to: CO diffuses into the mitochondrial inner membrane; CO diffuses out of the cell

Step 2: BLVRA:Zn2+, BLVRB reduce BV to BIL
Reaction: NADPH + BV => BIL + NADP+
Compartment: cytosol
Catalyst: BLVRA:Zn2+,BLVRB, biliverdin reductase [NAD(P)H] activity (EC 1.3.1.24)
Bilirubin (BIL) is the breakdown product of heme, causing death if allowed to accumulate in the blood. It is highly lipophilic and requires conjugation to become more water soluble to aid excretion. BIL is formed from the reduction of biliverdin (BV) by bilverdin reductases BLVRA and BLVRB (Cunningham et al. 2000, Fu et al. 2012, O'Brien et al. 2015).
Where:
  BIL = bilirubin(2-)
  BLVRA:Zn2+,BLVRB = any of BLVRB, BLVRA:Zn2+
  BLVRA:Zn2+ = complex of BLVRA, Zn2+
PMID: 25726384, 22823425, 10620517
Next: step 3
Leads on, in another pathway, to: BIL scavenges O2.-; BIL scavenges NO; BIL translocates to the nucleus

Step 3: ABCC1 transports BIL from cytosol to extracellular region (blood)
Reaction: BIL [cytosol] => BIL [extracellular region]
Catalyst: ABCC1 [plasma membrane], ABC-type transporter activity
Bilirubin (BIL), formed in erythroid cells, exits the cell to be transported to the liver for conjugation and ultimately, excretion. BIL possibly leaves the cell by simple diffusion as it is highly lipophilic (Kamisako et al. 2000). However, the multidrug resistance-associated protein 1 (ABCC1 aka MRP1) is known to mediate the ATP-dependent export of organic anions and drugs from cells. Unconjugated bilirubin (BIL) may also be exported from cells by ABCC1 (Rigato et al. 2004).
PMID: 11023036, 15245331
Next: step 4

Step 4: BIL binds ALB
Reaction: ALB + BIL => BIL:ALB
Compartment: extracellular region
Catalyst: ALB, molecular carrier activity
The serum protein albumin (ALB) binds unconjugated bilirubin (BIL), preventing BIL toxicity (Griffiths et al. 1975, Weisiger et al. 2001). ALB-bound BIL is a water-soluble complex and is transported to the liver where it is selectively absorbed by hepatocytes.
Where:
  BIL:ALB = complex of ALB, BIL
PMID: 1157293, 11397817
Next: step 5
Leads on, in another pathway, to: BIL:ALB scavenges O2.-

Step 5: BIL:ALB dissociates
Reaction: BIL:ALB => ALB + BIL
Compartment: extracellular region
When the bilirubin-albumin complex (BIL:ALB) reaches the liver, the highly permeable hepatic circulation facilitates the complex to reach the sinusoidal side of the hepatocyte. The exact mechanism of unbound BIL uptake is unclear but may proceed like this. BIL in complex with ALB is reversible and a tiny fraction of of free BIL is present in plasma in equilibrium with BIL:ALB. Hence this free BIL may be taken up at a rate determined by its plasma concentration. As free BIL is taken up, more BIL is released from ALB and becomes available for uptake (Bhagavan & Ha 2015).
PMID: 11134001
Next: step 8, step 6, step 7

Step 6: SLCO1B3 transports BIL from extracellular region (blood) to cytosol (hepatocyte)
Reaction: BIL [extracellular region] => BIL [cytosol]
Catalyst: SLCO1B3 [plasma membrane], secondary active transmembrane transporter activity
Bilirubin (BIL), the end product of heme catabolism, is taken up from the blood circulation into the liver. The organic anion transporting polypeptide (SLCO1B3, aka OATP-8, LST2, SLC21A8), localised on the basolateral (sinusoidal side) hepatocyte membrane, can mediate the uptake of BIL and various other lipophilic anions into the human liver (van de Steeg et al. 2012).
PMID: 22232210
Next: step 9

Step 7: SLCO1B1 transports BIL from extracellular region (blood) to cytosol (hepatocyte)
Reaction: BIL [extracellular region] => BIL [cytosol]
Catalyst: SLCO1B1 [plasma membrane], secondary active transmembrane transporter activity
Bilirubin (BIL), the end product of heme catabolism, is taken up from the blood circulation into the liver. The organic anion transporting polypeptide SLCO1B1 (OATP, OATP2, OATPC, SLC21A6), localised on the basolateral (sinusoidal side) hepatocyte membrane, can mediate the uptake of BIL and various other lipophilic anions into the human liver (Konig et al. 2000, Cui et al. 2001).
PMID: 11134001, 10644574
Next: step 9

Step 8: SLCO2B1-3 transports BIL from extracellular region (blood) to cytosol (hepatocyte)
Reaction: BIL [extracellular region] => BIL [cytosol]
Catalyst: SLCO2B1-3 [plasma membrane], secondary active transmembrane transporter activity
Bilirubin (BIL), the end product of heme catabolism, is taken up from the blood circulation into the liver. The solute carrier organic anion transporter family member 2B1 (SLCO2B1, aka OATPRP2, OATPB, SLC21A9), localised on the basolateral (sinusoidal side) hepatocyte membrane, can mediate the uptake of BIL and various other lipophilic anions into the human liver (Kullak-Ublick et al. 2001). The predominant isoform in the liver is SLCO2B1 isoform 3 (Knauer et al. 2013).
PMID: 11159893, 23531488
Next: step 9

Step 9: BIL binds GSTA1, FABP1
Reaction: GSTA1, FABP1 + BIL => BIL:GSTA1, FABP1
Compartment: cytosol
Catalyst: GSTA1, FABP1, molecular carrier activity
Upon entry into the hepatocyte, bilirubin (BIL) can bind to one of two cytosolic binding proteins;
glutathione S-transferase A1 (GSTA1 aka ligandin, Y-protein), a major cytosolic protein that has both transport and detoxification functions or fatty acid-binding protein (FABP1 aka Z-protein) (Levi et al. 1969, Simons & Jagt 1980, Arias 2012). It is assumed GSTA1 transports BIL to the ER where it is detoxified by conjugation with a glucuronosyl moiety.
Where:
  GSTA1, FABP1 = any of FABP1, GSTA1
  BIL:GSTA1, FABP1 = complex of GSTA1, FABP1, BIL
PMID: 4980931, 7372607, 23024981
Next: step 10

Step 10: BIL dissociates from GSTA1, FABP1
Reaction: BIL:GSTA1, FABP1 => GSTA1, FABP1 + BIL
Compartment: cytosol
Once GSTA1 and FABP1 proteins transport bilirubin to the ER, it is assumed they must dissociate from BIL ((Levi et al. 1969, Simons & Jagt 1980) to allow its translocation, most likely by simple diffusion, into the ER lumen.
PMID: 4980931, 7372607
Next: step 11

Step 11: BIL translocates from the cytosol to the ER lumen
Reaction: BIL [cytosol] => BIL [endoplasmic reticulum lumen]
The enzyme which catalyzes the conjugation of bilirubin (UGT1A1) is found in the ER. Bilirubin translocates to the ER, probably by simple diffusion, to be glucuronylated (Schröter 1972). To date, no transporter has been identified for this process (Fujiwara & Itoh 2014).
PMID: 24366439, 4553030
Next: step 13, step 12

Step 12: UGT1A4 transfers GlcA from UDP-GlcA to BIL to form BMG
Reaction: BIL + UDP-GlcA => BMG + UDP
Compartment: endoplasmic reticulum lumen
Catalyst: UGT1A4 [endoplasmic reticulum membrane], glucuronosyltransferase activity (EC 2.4.1.17)
Bilirubin (BIL) is a breakdown product of heme. Its accumulation in the blood can be fatal. It is highly lipophilic and thus requires conjugation to become more water soluble to aid excretion. Both UGT1A1 tetramer and UGT1A4 can transfer glucuronic acid (GlcA) to bilirubin to form either its monoglucuronide (BMG) or diglucuronide (BDG) conjugates (Bosma et al. 1994, Ritter et al. 1992, Peters & Jansen 1986, Gorden et al. 1983, Choudhury et al. 1981, Fevery et al. 1971).
Where:
  UDP-GlcA = UDP-alpha-D-glucuronate(3-)
  BMG = mono(glucosyluronic acid)bilirubin
PMID: 4639028, 8027054, 6796486, 3082969, 1339448, 6654901
Follows, from another pathway: SLC35D1 hexamer transports UDP-GlcA, UDP-GlcNAc from cytosol to endoplasmic reticulum lumen
Next: step 14, step 16, step 15

Step 13: UGT1A1 transfers GlcA from UDP-GlcA to BIL to form BMG
Reaction: BIL + UDP-GlcA => BMG + UDP
Compartment: endoplasmic reticulum lumen
Catalyst: UGT1A1 [endoplasmic reticulum membrane], glucuronosyltransferase activity (EC 2.4.1.17)
Bilirubin (BIL) is a breakdown product of heme. Its accumulation in the blood can be fatal. It is highly lipophilic and thus requires conjugation to become more water soluble to aid excretion. Both UGT1A1 tetramer and UGT1A4 can transfer glucuronic acid (GlcA) to bilirubin to form either its monoglucuronide (BMG) or diglucuronide (BDG) conjugates (Bosma et al. 1994, Ritter et al. 1992, Peters & Jansen 1986, Gorden et al. 1983, Choudhury et al. 1981, Fevery et al. 1971).
PMID: 8027054, 1339448
Follows, from another pathway: SLC35D1 hexamer transports UDP-GlcA, UDP-GlcNAc from cytosol to endoplasmic reticulum lumen
Next: step 14, step 16, step 15

Step 14: UGT1A1 tetramer transfers GlcA from UDP-GlcA to BMG to form BDG
Reaction: BMG + UDP-GlcA => BDG + UDP
Compartment: endoplasmic reticulum lumen
Catalyst: UGT1A1 tetramer [endoplasmic reticulum membrane], glucuronosyltransferase activity (EC 2.4.1.17)
The principal conjugate of bilirubin in bile is bilirubin diglucuronide (BDG). The monomeric forms of UGT1A1 (Bilirubin UDP-glucuronyltransferase 1) only conjugates the first step of bilirubin conjugation to form the monoglucuronide. A tetrameric form of UGT1A1 can transfer glucuronic acid (GlcA) to bilirubin (BIL) and bilirubin monoglucuronide (BMG) to form both the monoglucuronide and the diglucuronide (BDG) conjugates respectively (Peters & Jansen 1986, Gorden et al. 1983, Choudhury et al. 1981, Fevery et al. 1971).
Where:
  BDG = bis(beta-glucosyluronate)bilirubin
  UGT1A1 tetramer = complex of 4 UGT1A1
PMID: 4639028, 6796486, 3082969, 6654901
Follows, from another pathway: SLC35D1 hexamer transports UDP-GlcA, UDP-GlcNAc from cytosol to endoplasmic reticulum lumen
Next: step 16

Step 15: UGT1A4 transfers GlcA from UDP-GlcA to BMG to form BDG
Reaction: BMG + UDP-GlcA => BDG + UDP
Compartment: endoplasmic reticulum lumen
Catalyst: UGT1A4 [endoplasmic reticulum membrane], glucuronosyltransferase activity (EC 2.4.1.17)
The principal conjugate of bilirubin in bile is bilirubin diglucuronide (BDG). UGT1A4 can transfer glucuronic acid (GlcA) to bilirubin (BIL) and bilirubin monoglucuronide (BMG) to form both the monoglucuronide and the diglucuronide (BDG) conjugates respectively (Ritter et al. 1992).
PMID: 1339448
Follows, from another pathway: SLC35D1 hexamer transports UDP-GlcA, UDP-GlcNAc from cytosol to endoplasmic reticulum lumen
Next: step 16

Step 16: BMG, BDG translocates from ER lumen to cytosol
Reaction: BMG,BDG [endoplasmic reticulum lumen] => BMG,BDG [cytosol]
Catalyst: BGET [endoplasmic reticulum membrane], secondary active transmembrane transporter activity
To be excreted from the cell, mono- and di-glucuronated bilirubin (BMG, BDG respectively) translocate from the ER lumen to the cytosol. Glucuronated bilirubin is a much more hydrophilic substance than bilirubin so the assumption is some form of active transport is required for this translocation. No transporter has been identified yet but tentatively, we assign the name bilirubin glucuronide efflux transporter (BGET) (Erlinger et al. 2014, Rowland et al. 2013).
Where:
  BMG,BDG = any of BMG, BDG
PMID: 24704527, 23500526
Next: step 17, step 18

Step 17: ABCG2 tetramer transports BMG,BDG from cytosol to extracellular region
Reaction: BMG,BDG [cytosol] + H2O [cytosol] + ATP [cytosol] => BMG,BDG [extracellular region] + ADP [cytosol] + Pi [cytosol]
Catalyst: ABCG2 tetramer [plasma membrane], bilirubin transmembrane transporter activity
Bilirubin glucuronides (BMG and BDG) are transported out of hepatocytes through their apical surfaces into the bile ducts, mainly by ABCC2 (MRP2) but also by the tetrameric efflux pump ATP-binding cassette sub-family G member 2 (ABCG2) (Xu et al. 2004).
Where:
  ABCG2 tetramer = complex of 4 HC-ABCG2
  HC-ABCG2: with L-cystine (cross-link) at 603
PMID: 15001581
Next: step 19

Step 18: ABCC2 transports BMG,BDG from cytosol to extracellular region
Reaction: BMG,BDG [cytosol] + H2O [cytosol] + ATP [cytosol] => BMG,BDG [extracellular region] + ADP [cytosol] + Pi [cytosol]
Catalyst: ABCC2 [plasma membrane], bilirubin transmembrane transporter activity
Canalicular multispecific organic anion transporter 1 (ABCC2 aka multidrug resistance-associated protein 2, MRP2), in addition to transporting many organic anions, mediates the ATP-dependent transport of glutathione and glucuronate conjugates from hepatocytes into bile. In the reaction annotated here, ABCC2 specifically transports, with high affinity and efficiency, mono- and di-glucuronated bilirubin (BMG, BDG respectively) into bile (Kamisako et al. 1999). ABCC2 is located on the canalicular membrane of hepatocytes. Bilirubin, the end product of heme breakdown, is an important constituent of bile and is responsible for its characteristic colour.
PMID: 10421658
Next: step 19

Step 19: Bacterial GUSB hydrolyses BDG to BIL
Reaction: 2 H2O + 3 NADPH + BDG => 2 GlcA + 3 NADP+ + BIL
Compartment: extracellular region
Catalyst: GUSB, hydrolase activity, hydrolyzing O-glycosyl compounds (EC 3.2.1)
Bilirubin diglucuronide (BDG) is a substrate for microbial β-glucuronidase, which can cleave the glucuronosyl moieties and liberate bilirubin for reabsorption through the basolateral surfaces of the intestines where it can undergo further metabolism or pass directly back into the circulation. This process, known as enterohepatic circulation, can extend the half-life of bilirubin while adding to the total serum bilirubin load (Seyfried et al. 1976). Conjugated bilirubin is excreted in bile through the duodenum, where it can be unconjugated by enteric bacteria (Kim et al. 1995). Many bacterial β-glucuronidases can cleave the glucuronosyl moieties from conjugated bilirubins in the human gut. In vitro assays reveal the C. perfringens species produce beta-glucuronidase enzyme activity that is at least 30-fold higher than other bacterial species (Leung et al. 2001).
Urobilinogen (D-urobilinogen) is closely related to two other compounds: mesobilirubinogen (I-urobilinogen) and stercobilinogen (L-urobilinogen). Somewhat confusingly, all three compounds are frequently collectively referred to as "urobilinogens".
Where:
  GlcA = D-glucuronate
PMID: 11522976, 793184, 8845801
Next: step 20

Step 20: An unknown BILR reduces BIL to D-UBGN
Reaction: BIL + a reduced electron acceptor => an oxidized electron acceptor + D-UBGN
Compartment: extracellular region
Catalyst: BILR, oxidoreductase activity, acting on the CH-CH group of donors, NAD or NADP as acceptor (EC 1.3.1)
Microbes present in the large intestine reduce bilirubin (BIL) to D-urobilinogen (D-UBGN) (Troxler et al. 1968, Watson et al. 1958, Vitek et al. 2006). The identity of the bilirubin reductase (BILR) is unknown (Koníčková et al. 2012). Some D-UBGN can be reabsorbed into the portal circulation and delivered to the liver where it is recycled back into the biliary flow.
Where:
  a reduced electron acceptor = electron acceptor
  an oxidized electron acceptor = electron acceptor
  D-UBGN = D-Urobilinogen
PMID: 16504607, 22540115, 13591316, 5652509
Next: step 21, step 22

Step 21: An unknown reductase reduces D-UBGN to STBN
Reaction: D-UBGN + a reduced electron acceptor => an oxidized electron acceptor + STBN
Compartment: extracellular region
Catalyst: UBGNR, oxidoreductase activity, acting on the CH-CH group of donors, NAD or NADP as acceptor (EC 1.3.1)
The D-urobilinogen (D-UBGN) that remains in the intestine is directly reduced to stercobilin (STBN) by unknown bacterial reductases. Stercobilins oxidize to form brownish pigments which lead to the characteristic brown colour found in normal feces (Vitek et al. 2006). STBN can also be reduced to stercobilinogen (L-urobilinogen), which can then be further oxidized to STBN. This constitutes the "enterohepatic urobilinogen cycle."
Where:
  STBN = stercobilin
PMID: 16504607
Next: step 22

Step 22: An unknown oxidase oxidises D-UBGN to UBN
Reaction: an oxidized electron acceptor + D-UBGN => UBN + a reduced electron acceptor
Compartment: extracellular region
Catalyst: UBGNO, oxidoreductase activity, acting on the CH-CH group of donors (EC 1.3)
The D urobilinogen (D UBGN) that remains in the intestine is directly reduced to stercobilin (STBN) or oxidised to urobilin (UBN), a yellow pigment seen in urine (Rupe & Fetter 1981). How this oxidation is mediated is unknown (Hamoud et al. 2018).
Where:
  UBN = urobilin
PMID: 6456089, 29409713
Next: step 20, step 21

Members (15): ABCC1, ABCC2, ABCG2, ALB, BLVRA, BLVRB, FABP1, GSTA1, HMOX1, HMOX2, SLCO1B1, SLCO1B3, SLCO2B1, UGT1A1, UGT1A4
Clostridium perfringens genes: GUSB

Pathway: Heme degradation
Reactome R-HSA-189483; GO: heme catabolic process (GO:0042167)

Part of: Porphyrin metabolism

Most of the heme degraded in humans comes from hemoglobin. Approximately 6-8 grams of hemoglobin is degraded daily which is equivalent to approximately 300 milligrams of heme per day. Heme is not recycled so it must be degraded and excreted. The iron, however, is conserved. There are two steps to heme degradation;
1. cleavage of the heme ring by a microsomal heme oxygenase producing biliverdin
2. biliverdin is reduced to bilirubin.
Bilirubin can then be conjugated with glucuronic acid and excreted.
PMID: 12909459